Pathway figure: Signaling pathways that regulate autophagy
Paper: SAR405, a PIK3C3/Vps34 inhibitor that prevents autophagy and synergizes with MTOR inhibition in tumor cells. Benoit Pasquier. Autophagy. 2015 Apr;11(4):725-726. PMC4502822, F1
Possible Homo sapiens genes, matched automatically to the figure's text: ULK1, MTOR, RPTOR, INS

Caption: (A) Signaling pathways that regulate autophagy. In fed conditions, insulin (INS) and/or growth factors, MTOR complex 1 (MTORC1) is activated via a known signaling pathway including class I PI3K and negatively regulates downstream kinases such as PIK3C3 and ULK1 (unc-51 like autophagy activating kinase 1) leading to a prevention of autophagy. In this condition, MTORC1 is also a key regulator of cell growth. Under starvation, the activity of MTORC1 is suppressed releasing the inhibition of PIK3C3 and ULK1 and allowing the induction of the autophagy machinery. (B) Cellular functions of PIK3C3. The process of autophagy starts with the generation of autophagosomes that then fuse with the lysosome allowing the degradation of the autophagosome contents. Our results using SAR405 demonstrated that PIK3C3 has a dual role during the initial steps of autophagy, with the generation of autophagosomes, and also during endocytosis between late endosomes to lysosomes.
